ZEB1 (zinc finger E-box binding homeobox 1)
Signalling relations curated in SPIKE. Organism: Homo sapiens.

- Upstream: MIR200C inhibits (-) ZEB1. phenotypic analysis of target gene [Burk 2008, PMID 18483486] [Hurteau 2009, PMID 19502803]
- Upstream: mir-8 inhibits (-) ZEB1 [Park 2008, PMID 18381893] [Gregory 2008, PMID 18376396]
- Upstream: MIR205 inhibits (-) ZEB1. activity assay [Gregory 2008, PMID 18376396]
- Upstream: MIR200B inhibits (-) ZEB1. activity assay [Gregory 2008, PMID 18376396]
- Upstream: MIR200A inhibits (-) ZEB1. activity assay [Gregory 2008, PMID 18376396]
- Interacts with: DRAP1 (IP) [PMID 16713569]; CTBP1 [PMID 10359772]; SMAD3 [PMID 12743038]; CTBP2 (IP) [PMID 16713569]; SMAD2 [PMID 12743038]